# (2S)-2-amino-3-(4-hydroxyphenyl)propanal:NADP+ oxidoreductase (ATP-forming)
KEGG reaction R12235

[Equation]
L-Tyrosinal + NADP+ + AMP + Diphosphate <=> L-Tyrosine + NADPH + H+ + ATP

[Compounds]
- ATP (C00002, C10H16N5O13P3)
- NADPH (C00005, C21H30N7O17P3)
- NADP+ (C00006, C21H29N7O17P3)
- Diphosphate (C00013, H4P2O7)
- AMP (C00020, C10H14N5O7P)
- H+ (C00080, H)
- L-Tyrosine (C00082, C9H11NO3)
- L-Tyrosinal (C22021, C9H11NO2)

[Substrate-product pairs]
- L-Tyrosine / L-Tyrosinal (RC00242)

[Enzymes]
- L-tyrosine reductase (EC 1.2.1.101)
